Pathway: L-proline degradation into L-glutamate
Organism: Agaricus bisporus (White button mushroom)

Class: Amino-acid degradation

Sub-pathway: L-glutamate from L-proline
Step 2 of 2: Delta-1-pyrroline-5-carboxylate dehydrogenase, gene pruA, UniProt P78568, EC 1.2.1.88
  L-glutamate 5-semialdehyde + NAD(+) + H2O = L-glutamate + NADH + 2 H(+) [RHEA:30235]
  Location: Cytoplasm
